Pathway: electron transfer
Organism: Bos taurus (Bovine)

Class: Energy metabolism

Member: N-fatty-acyl-amino acid synthase/hydrolase PM20D1, gene PM20D1, UniProt Q2T9M7, EC 3.5.1.114, 3.5.1.14
  an N-acyl-L-amino acid + H2O <=> an L-alpha-amino acid + a carboxylate [RHEA:15565]
  an N-acyl-aromatic L-alpha-amino acid + H2O <=> an aromatic L-alpha-amino acid + a carboxylate [RHEA:54184]
  N-(5Z,8Z,11Z,14Z)-eicosatetraenoyl-glycine + H2O <=> (5Z,8Z,11Z,14Z)-eicosatetraenoate + glycine [RHEA:64108]
  N-hexadecanoyl-L-phenylalanine + H2O => hexadecanoate + L-phenylalanine [RHEA:64124]
  N-octadecanoyl-L-phenylalanine + H2O => octadecanoate + L-phenylalanine [RHEA:64128]
  N-(4Z,7Z,10Z,13Z,16Z,19Z-docosahexaenoyl)-L-phenylalanine + H2O => (4Z,7Z,10Z,13Z,16Z,19Z)-docosahexaenoate + L-phenylalanine [RHEA:64132]
  N-(9Z-octadecenoyl)-L-asparagine + H2O => L-asparagine + (9Z)-octadecenoate [RHEA:64136]
  N-(9Z-octadecenoyl)glycine + H2O => (9Z)-octadecenoate + glycine [RHEA:51316]
  N-(9Z-octadecenoyl)-L-lysine + H2O => L-lysine + (9Z)-octadecenoate [RHEA:64192]
  N-(9Z-octadecenoyl)-L-methionine + H2O => (9Z)-octadecenoate + L-methionine [RHEA:64144]
  N-(9Z-octadecenoyl)-L-serine + H2O => L-serine + (9Z)-octadecenoate [RHEA:51352]
  N-(9Z-octadecenoyl)-L-tryptophan + H2O => L-tryptophan + (9Z)-octadecenoate [RHEA:64176]
  N-(9Z-octadecenoyl)-L-tyrosine + H2O => L-tyrosine + (9Z)-octadecenoate [RHEA:64184]
  N-(9Z-octadecenoyl)-L-glutamine + H2O => L-glutamine + (9Z)-octadecenoate [RHEA:51356]
  N-(5Z,8Z,11Z,14Z-eicosatetraenoyl)-L-serine + H2O <=> (5Z,8Z,11Z,14Z)-eicosatetraenoate + L-serine [RHEA:64116]
  (5Z,8Z,11Z,14Z)-eicosatetraenoate + L-phenylalanine <=> N-(5Z,8Z,11Z,14Z-eicosatetraenoyl)-L-phenylalanine + H2O [RHEA:51312]
  N-(9Z-octadecenoyl)-L-leucine + H2O <=> L-leucine + (9Z)-octadecenoate [RHEA:51360]
  L-phenylalanine + (9Z)-octadecenoate <=> N-(9Z-octadecenoyl)-L-phenylalanine + H2O [RHEA:51300]
  Cofactors: Zn(2+)
  Regulation: Lipoproteins are powerful coactivators of PM20D1 activity in vitro and NAA biosynthesis in vivo.
  Location: Secreted
  Function: Secreted enzyme that regulates the endogenous N-fatty acyl amino acid (NAAs) tissue and circulating levels by functioning as a bidirectional NAA synthase/hydrolase. It condenses free fatty acids and free amino acids to generate NAAs and bidirectionally catalyzes the reverse hydrolysis reaction. Some of these NAAs stimulate oxidative metabolism via mitochondrial uncoupling, increasing energy expenditure in a UPC1-independent manner. Thereby, this secreted protein may indirectly regulate whole body energy expenditure. PM20D1 circulates in tight association with both low- and high-density (LDL and HDL,respectively) lipoprotein particles.
  Evidence for the pathway: by similarity
